Variant: GRM6 mutation
KEGG variant 2916v1, Homo sapiens
Type: Loss of function
Gene: GRM6  metabotropic glutamate receptor 6 precursor

[Variations]
  mutations; OmimVar: 604096

[Networks]
  Neuroactive ligand signaling (nt06544)

[Diseases]
  Congenital stationary night blindness (H00787)

[References]
  Zeitz C et al. Mutations in GRM6 cause autosomal recessive congenital stationary night blindness with a distinctive scotopic 15-Hz flicker electroretinogram. Invest Ophthalmol Vis Sci 46:4328-35 (2005) PMID:16249515
